Regulon: SahR regulon
Species: Sinorhizobium meliloti 1021
Database: RegPrecise 3
Biological process: Methionine metabolism
Effector: S-adenosylhomocysteine
Regulator family: ArsR
Regulator locus tag: SMc01842
Regulog: SahR - Rhizobiales
Regulator type: Transcription factor
Regulation mode: repressor
Size: 6 genes in 5 operons
Method: comparative genomics reconstruction; positions are relative to the first gene's start codon

Regulated operons:
Operon sahR-metF
  Site: ACATAAACATATCTTTATGT at -36 (score 6.8)
  sahR (SMc01842): Transcriptional regulator of methionine metabolism, ArsR family
  metF (SMc01843): 5,10-methylenetetrahydrofolate reductase (EC 1.5.1.20)
Operon ahcY
  Site: ATATAAAGACCTCTTTATAT at -145 (score 6.1)
  ahcY (SMc02755): Adenosylhomocysteinase (EC 3.3.1.1)
Operon metK
  Site: ATATAAAGATATATTTATGT at -94 (score 6.6)
  metK (SMc01109): S-adenosylmethionine synthetase (EC 2.5.1.6)
Operon bhmT
  Site: ACATAAAGATATCTTTATAT at -53 (score 7.1)
  bhmT (SMc04325): Betaine--homocysteine S-methyltransferase (EC 2.1.1.5)
Operon metH
  Site: ACATAAAGATATCTTTATGT at -66 (score 6.9)
  metH (SMc03112): 5-methyltetrahydrofolate--homocysteine methyltransferase (EC 2.1.1.13)
